Ccnc: innate immunity interactions
Curated in InnateDB. Organism: Mus musculus.

- Complex of 291 interactors (physical association; G3bp1 rna, Mug1 rna, Sepsecs rna, Kif24 rna, Rtn3 rna, Tmem210 rna, Bpifb5 rna, Bcas1 rna, Mamld1 rna, 4933411K16Rik rna, Mfge8 rna, Tead3 rna, Cope rna, P4htm rna, Dnttip1 rna, Rab11fip2 rna, Dnajc10 rna, Src rna, Fbxo28 rna, Fstl4 rna, Mrpl15 rna, Zc3h10 rna, Mob3b rna, Mt4 rna, Bdkrb1 rna, Hmox1 rna, 6030452D12Rik rna, Ubr3 rna, Ikbke rna, Ctnna1 rna, Dcaf7 rna, Kndc1 rna, Camk1g rna, Dcaf5 rna, Hira rna, Ranbp2 rna, Kpnb1 rna, Mink1 rna, BC025446 rna, 1700019G17Rik rna, Ddx17 rna, Taar9 rna, Pgf rna, Mapk8ip2 rna, Rps2 rna, Slc25a4 rna, Chid1 rna, Slc25a1 rna, Pycrl rna, Tmprss3 rna, Gm6460 rna, Draxin rna, Tnxb rna, Fus rna, Rangap1 rna, Stk17b rna, Gtpbp6 rna, Fgfr4 rna, Miox rna, 2310061C15Rik rna, Tnrc6c rna, Nlrc5 rna, Epn1 rna, Dlst rna, Neu1 rna, Asb13 rna, Rere rna, Luc7l2 rna, Srsf1 rna, Ccnc rna, Ebf4 rna, Chd4 rna, Mknk2 rna, Hadh rna, Scarf2 rna, 2310036O22Rik rna, Acsf2 rna, Cxcr4 rna, Ddi2 rna, Mtch2 rna, Zfp692 rna, Ifngr2 rna, March6 rna, Rundc3a rna, Snhg3 rna, Kpna2 rna, Sox15 rna, BC005537 rna, Hdac10 rna, Pcsk7 rna, Npm3 rna, Pfkl rna, Gabarap rna, Serpina10 rna, Ddx51 rna, Sdk2 rna, Csnk1g2 rna, Pi4ka rna, Rnf115 rna, Sumo3 rna, Gnpat rna, Masp2 rna, Tbrg4 rna, Vamp2 rna, Sdf2l1 rna, Alg9 rna, Cth rna, Parvg rna, Tssk5 rna, Sh3rf1 rna, Zranb2 rna, Sec24c rna, Recql5 rna, Psmd6 rna, Parl rna, Rsl24d1 rna, Rnf5 rna, Mdn1 rna, Rab4b rna, Rexo1 rna, Thumpd3 rna, Atp13a2 rna, Pou2af1 rna, Timm23 rna, Chd3 rna, Tmbim6 rna, Ifrd2 rna, Srsf5 rna, Gnas rna, Smg5 rna, Hnrnpab rna, Mal rna, Pex19 rna, Srpr rna, Rnf4 rna, Olfr1163 rna, Traf2 rna, Bap1 rna, Aspa rna, Shisa5 rna, Acaca rna, Ddx50 rna, Olfr684 rna, Rbx1 rna, Coq6 rna, Dtnb rna, Eif4g1 rna, Morc2a rna, Opn5 rna, Anapc2 rna, Lrrc33 rna, Rabggtb rna, Pdia6 rna, Tcf3 rna, Glt8d1 rna, Wdr61 rna, Inhbb rna, Adnp2 rna, Ilf3 rna, Ubp1 rna, Ranbp3 rna, R3hdm1 rna, Mcm7 rna, Xrn2 rna, Hiat1 rna, Mcm4 rna, Pa2g4 rna, P2rx4 rna, Dand5 rna, Slc29a1 rna, Elovl1 rna, Ccna2 rna, Rbm38 rna, Dtymk rna, Appbp2 rna, ORF61 rna, Mef2d rna, Mkrn1 rna, Tkt rna, Ddx49 rna, Dgkz rna, Amy1 rna, Nat10 rna, Ankzf1 rna, Cabin1 rna, Ptp4a2 rna, Lactb2 rna, Pml rna, Imp3 rna, Polr2d rna, Bst2 rna, Emd rna, 2010204K13Rik rna, D4Wsu53e rna, Lrrc71 rna, Rcl1 rna, Arhgap23 rna, Ahcy rna, Bhlhe40 rna, Cyb5r1 rna, Bag3 rna, Ivns1abp rna, Lphn1 rna, Ak2 rna, Spcs3 rna, Tug1 rna, Nedd8 rna, B4galt1 rna, Pitpnm2 rna, 2410001C21Rik rna, Actc1 rna, Rasal1 rna, Rnf123 rna, TDPOZ1 rna, 1300001I01Rik rna, Xrcc6bp1 rna, Rer1 rna, Cyb5b rna, Pcnp rna, Stmn1 rna, Nup62 rna, Gna11 rna, Ncapd2 rna, Dpp7 rna, Vipas39 rna, Arfgap1 rna, Cd72 rna, Mll2 rna, Klhdc2 rna, Mll3 rna, Rmnd1 rna, 2810008D09Rik rna, Wdr77 rna, Slc35c2 rna, Tlk2 rna, Pdcd6 rna, Irf3 rna, Rgl2 rna, Rrnad1 rna, Clk1 rna, BC005624 rna, Zcchc17 rna, Fermt3 rna, Dync1li1 rna, Ing4 rna, Ace rna, Mettl22 rna, Tef rna, Dnaja3 rna, Pafah1b3 rna, Pdcd11 rna, Atp2a1 rna, Sall1 rna, Ctsa rna, Atg4d rna, Rbm6 rna, Slc25a12 rna, Psmb7 rna, Dctn2 rna, Ino80 rna, Chtop rna, Fbxl3 rna, Bmi1 rna, Csnk1d rna, Arl1 rna, Clcn4-2 rna, Tuba3a rna, Oxct1 rna, Trim25 rna, Tbc1d23 rna, Pnp rna, Mbtd1 rna, Trim11 rna, Akt3 rna, Kif1c rna, Prpsap1 rna, Smap2 rna, Larp1 rna, Olfr456 rna, Supt4h1 rna, Spata2 rna, Uhrf1bp1l rna, Sae1 rna). rna immunoprecipitation, B cell, spleen, PMID 23553835